MNXR175912: RXN-11093.c

Reaction: (Araf)70(Galf)30-Rha-GlcNAc-P-P-C50 (MNXM1368684) + 6 trans,octa-cis-decaprenyl phosphate (MNXM1371455) = 6 trans,octa-cis-decaprenylphospho-beta-D-arabinofuranose (MNXM1372587) + mycobacterial arabinogalactan containing extended alpha(1->3) arabinofuran linkages (MNXM727398)
Not balanced or not checked.

The same reaction in each source database:
- ModelSEED rxn21396 (RXN-11093.c): 6 decaprenylphosphoryl-beta-D-arabinofuranose + mycobacterial arabinogalactan containing extended alpha(1->3) arabinofuran linkages = 6 Decaprenol phosphate + (Araf)70(Galf)30-Rha-GlcNAc-P-P-C50
